The Calnexin (Calnexin) Family (TC 8.A.165)
===========================================

Transporter Classification Database family. Class 8: Accessory Factors Involved in Transport; subclass 8.A: Auxiliary transport proteins.

The Calnexin (Calnexin) Family

The endoplasmic reticulum (ER) is the major folding compartment for secreted and membrane proteins in eukaryotes and is the site of a specific chaperone system, the calnexin cycle, for folding N-glycosylated proteins. Structures of components of the calnexin cycle have revealed quality control mechanisms and protein folding pathways in the ER. In the calnexin cycle, proteins carrying monoglucosylated glycans bind to the lectin chaperones calnexin and calreticulin, which recruit a variety of function-specific chaperones to mediate protein disulfide formation, proline isomerization, and general protein folding. Upon trimming by glucosidase II, the glycan without an inner glucose residue is no longer able to bind to the lectin chaperones. For proteins that have not yet folded properly, the enzyme UDP-glucose:glycoprotein glucosyltransferase (UGGT) acts as a checkpoint by adding a glucose back to the N-glycan. This allows the misfolded proteins to re-associate with calnexin and calreticulin for additional rounds of chaperone-mediated refolding and prevents them from exiting the ERs. Lee et al. 2020 reviewed progress in structural studies of the calnexin cycle, which revealed common features of how lectin chaperones recruit function-specific chaperones and how UGGT recognizes misfolded proteins. Calnexin aids in the folding of transport proteins (see TC#s 2.A.22.2.10 and 9.A.49.1.2 and 3).

Calreticulin is a sugar-binding protein chaparone (a lectin-like chaperone) that functions in peptide-loading to the major histocompatibility complex encoded class I (MHC-I) molecules (Margulies et al. 2020). The uterine sacroplasmic reticulum (SR) takes up and stores calcium [Ca], using the SERCA ATPase and the Ca-buffering proteins, calsequestrin and calreticulin. This stored Ca can be released via IP(3)-gated Ca channels (Noble et al. 2009), so calreticulin serves as an intermediate between the SERCA ATPase and Ca channels such as IP930-gated channels. The pre-apoptotic translocation of intracellular calreticulin (endo-CRT) to the plasma membrane surface (ecto-CRT) is critical for the recognition and engulfment of dying tumor cells by dendritic cells (Obeid et al. 2007). The ER protein CANX (calnexin)-mediates autophagy and protects against alzheimer disease (AD) (Shen et al. 2025).